COPS5: innate immunity interactions
Curated in InnateDB. Organism: Homo sapiens.

- CARD11 interacts with COPS5 (physical association). anti bait coimmunoprecipitation, T cell, T-lymphocyte cell line, PMID 19444310; affinity chromatography technology, PMID 19444310
- COPS5 interacts with CFTR (physical association). coimmunoprecipitation, epithelial cell, colonic adenocarcinoma cell line, PMID 18267124; two hybrid, PMID 18267124
- COPS5 interacts with COPS6 (physical association). affinity chromatography technology, PMID 19615732; affinity chromatography technology, PMID 18850735; anti tag coimmunoprecipitation, PMID 20399188; affinity chromatography technology, PMID 21145461; affinity chromatography technology, PMID 19295130; affinity chromatography technology, PMID 21625211; anti tag coimmunoprecipitation, epithelial cell, embryonic kidney cell line, PMID 21145461
- COPS5 interacts with CUL1 (physical association). affinity chromatography technology, PMID 16036220; affinity chromatography technology, PMID 19615732; affinity chromatography technology, PMID 21249194; affinity chromatography technology, PMID 21145461; affinity chromatography technology, PMID 22013077; affinity chromatography technology, PMID 22767593; affinity chromatography technology, PMID 21903097; affinity chromatography technology, PMID 22474075; anti tag coimmunoprecipitation, epithelial cell, embryonic kidney cell line, PMID 21145461
- COPS5 interacts with CUL2 (physical association). affinity chromatography technology, PMID 19615732; affinity chromatography technology, PMID 21145461; affinity chromatography technology, PMID 22013077; affinity chromatography technology, PMID 19295130; anti tag coimmunoprecipitation, epithelial cell, embryonic kidney cell line, PMID 21145461
- COPS5 interacts with CUL4A (physical association). affinity chromatography technology, PMID 19615732; affinity chromatography technology, PMID 16964240; affinity chromatography technology, PMID 21145461; affinity chromatography technology, PMID 17079684; affinity chromatography technology, PMID 18606781; affinity chromatography technology, PMID 22474075; affinity chromatography technology, PMID 19295130; anti tag coimmunoprecipitation, epithelial cell, embryonic kidney cell line, PMID 21145461
- COPS5 physically interacts with ITGB2 (physical interaction). pull down, PMID 10766246; two hybrid, PMID 10766246
- COPS5 physically interacts with TRAF2 (physical interaction). coimmunoprecipitation, fibroblast, PMID 16936264
- CUL3 interacts with COPS5 (physical association). affinity chromatography technology, PMID 19615732; affinity chromatography technology, PMID 21145461; affinity chromatography technology, PMID 22013077; affinity chromatography technology, PMID 19295130; anti tag coimmunoprecipitation, epithelial cell, embryonic kidney cell line, PMID 21145461
- CUL4B interacts with COPS5 (physical association). affinity chromatography technology, PMID 19615732; affinity chromatography technology, PMID 21145461; affinity chromatography technology, PMID 19295130; affinity chromatography technology, PMID 23357576; anti tag coimmunoprecipitation, epithelial cell, embryonic kidney cell line, PMID 21145461
- Complex of 5 interactors (physical association). anti tag coimmunoprecipitation, epithelial cell, cervical cancer cell line, PMID 16036220
- Complex of 6 interactors (physical association). anti bait coimmunoprecipitation, T cell, T-lymphocyte cell line, PMID 19444310
- Complex of 8 interactors (physical association). chromatography technology, myeloblast, promyelocytic leukemia cell line, PMID 9535219
- Complex of 9 interactors (physical association). anti tag coimmunoprecipitation, epithelial cell, embryonic kidney cell line, PMID 21903422
- HTR6 interacts with COPS5 (physical association). anti tag coimmunoprecipitation, epithelial cell, embryonic kidney cell line, PMID 20093369; affinity chromatography technology, PMID 20093369
- ITGB2 interacts with COPS5 (physical association). two hybrid, PMID 10766246
- MIF physically interacts with COPS5 (physical interaction). anti bait coimmunoprecipitation, PMID 15757663; pull down, PMID 11089976; pull down, PMID 15757663; two hybrid, PMID 15757663
- NEDD8 interacts with COPS5 (physical association). affinity chromatography technology, PMID 19615732; affinity chromatography technology, PMID 21145461; affinity chromatography technology, PMID 16503656; anti tag coimmunoprecipitation, epithelial cell, embryonic kidney cell line, PMID 21145461; affinity chromatography technology, PMID 24654937
- NOD1 physically interacts with COPS5 (physical interaction). anti tag coimmunoprecipitation, kidney cell line, PMID 17337451
- PTGS2 interacts with COPS5 (physical association). anti tag coimmunoprecipitation, epithelial cell, cervical cancer cell line, PMID 17429597; affinity chromatography technology, PMID 17429597; coimmunoprecipitation, epithelial cell, colorectal adenocarcinoma cell line, PMID 17429597
- RORA interacts with COPS5 (physical association). two hybrid, PMID 15604093